TDP-N-monodesmethyl-D-forosamine (cpd23853) in ModelSEED biochemistry

formula C17H28N3O12P2, charge -1, mass 529.0; SMILES C[NH2+][C@H]1CC[C@@H](OP(=O)([O-])OP(=O)([O-])OC[C@H]2O[C@@H](n3cc(C)c(=O)[nH]c3=O)C[C@@H]2O)O[C@@H]1C; InChIKey JRJYBKLGPOKTLS-YXJLRHLOSA-M

Synonyms: 5'-O-{[({[(2R,5S,6R)-6-methyl-5-(methylazaniumyl)oxan-2-yl]oxy}phosphinato)oxy]phosphinato}thymidine; dTDP-4-(methylamino)-2,3,4,6-tetradeoxy-alpha-D-erythro-hexopyranose; dTDP-4-(methylammonio)-2,3,4,6-tetradeoxy-alpha-D-erythro-hexopyranose(1-); dTDP-N-monodesmethyl-D-forosamine; dTDP-N-monodesmethyl-alpha-D-forosamine

MetaCyc CPD-13389; ChEBI 90946

Formed in:
- S-Adenosyl-L-methionine + dTDP-4-amino-2,3,4,6-tetradeoxy-D-glucose <=> S-Adenosyl-homocysteine + H+ + TDP-N-monodesmethyl-D-forosamine (rxn22874)
Consumed in:
- S-Adenosyl-L-methionine + TDP-N-monodesmethyl-D-forosamine <=> S-Adenosyl-homocysteine + H+ + dTDP-D-forosamine (rxn22873)